STK4 (serine/threonine kinase 4)
Signalling relations curated in SPIKE. Organism: Homo sapiens.

- Downstream: STK4 activates (+) FOXO3 by phosphorylation [Lehtinen 2006, PMID 16751106] [Maiese 2009, PMID 18985696]
- Interacts with: SAV1 (Y2H) [PMID 17145710]; TP53 (IP) [PMID 16713569]; AKT1 [PMID 17932490]; MAP1LC3B [PMID 20562859]; FOXO3 [PMID 16751106]; RASSF1 (Y2H) [PMID 17145710]; MAP1LC3A [PMID 20562859]; MBP (IP) [PMID 16713569]; YWHAG (Y2H) [PMID 17145710]; THAP12 (IP) [PMID 16189514]; RASSF5 (IP) [PMID 16713569]